Pathophysiology of stroke
Pre-clinical to Clinical Translational Failures and Current Status of Clinical Trials in Stroke Therapy: A Brief Review. Neha Dhir, et al. Curr Neuropharmacol. 2020 Jul;18(7):596-612. PMC7457423, F1

Pathophysiology of stroke. (Blue arrows depict downstream signalling cascade following stroke; red arrows depict inhibition in the signalling pathway). (A higher resolution / colour version of this figure is available in the electronic copy of the article).
